MNXR198588: (3S)-3-methyl-2-oxopentanoate carboxy-lyase

Reaction: (S)-3-methyl-2-oxopentanoate (MNXM1363845) + H(+) (MNXM1) = CO2 (MNXM13) + 2-methylbutanal (MNXM2604)
Mass and charge balanced.
EC numbers: 4.1.1.72 (branched-chain-2-oxoacid decarboxylase)

The same reaction in each source database:
- KEGG R03894 ((3S)-3-methyl-2-oxopentanoate carboxy-lyase): (S)-3-Methyl-2-oxopentanoic acid <=> 2-Methylbutanal + CO2
- MetaCyc 4.1.1.72-RXN: H+ + (3S)-3-methyl-2-oxopentanoate => 2-methylbutanal + CO2
- Rhea 21108: (S)-3-methyl-2-oxopentanoate + H(+) = 2-methylbutanal + CO2
- ModelSEED rxn02748 ((3S)-3-Methyl-2-oxopentanoate carboxy-lyase; (3S)-3-methyl-2-oxopentanoate carboxy-lyase; (3S)-3-methyl-2-oxopentanoate carboxy-lyase (2-methylbutanal-forming); 3-Methyl-2-oxopentanoate decarboxylase; BCKA; R03894; branched-chain alpha-keto acid decarboxylase; branched-chain keto acid decarboxylase; branched-chain oxo acid decarboxylase; branched-chain-2-oxoacid decarboxylase): H+ + 3MOP = CO2 + 2-Methylbutanal
- ModelSEED rxn18924 (branched-chain oxo acid decarboxylase; (3S)-3-Methyl-2-oxopentanoate carboxy-lyase; (3S)-3-methyl-2-oxopentanoate carboxy-lyase; (3S)-3-methyl-2-oxopentanoate carboxy-lyase (2-methylbutanal-forming); 3-Methyl-2-oxopentanoate decarboxylase; 4.1.1.72-RXN.n; BCKA; branched-chain alpha-keto acid decarboxylase; branched-chain keto acid decarboxylase; branched-chain-2-oxoacid decarboxylase): H+ + 3MOP = CO2 + 2-Methylbutanal
